PaaR regulon
Rhodococcus opacus B4, RegPrecise 3

Biological process: Phenylacetic acid degradation
Effector: Phenylacetyl-CoA
Regulator family: TetR
Regulator locus tag: ROP_23860
Regulog: PaaR - Nocardiaceae
Regulator type: Transcription factor
Regulation mode: repressor
Size: 16 genes in 4 operons
Method: comparative genomics reconstruction; positions are relative to the first gene's start codon

Regulated operons:
- paaJ-paaF-paaH-paaG-paaA-paaB-paaC-paaD-paaE-paaK-paaQ. Sites: TTTCACCGTACGTTCGGTCGGT at -148 (score 5.4); ACCGACCGAAGATTCGGTTATT at -53 (score 5.7). Genes: paaJ (ROP_25860): Beta-ketoadipyl CoA thiolase (EC 2.3.1.-); paaF (ROP_25850): Enoyl-CoA hydratase (EC 4.2.1.17); paaH (ROP_25840): 3-hydroxybutyryl-CoA dehydrogenase (EC 1.1.1.157); paaG (ROP_25830): Enoyl-CoA hydratase (EC 4.2.1.17); paaA (ROP_25820): Phenylacetate-CoA oxygenase, PaaA subunit; paaB (ROP_25810): Phenylacetate-CoA oxygenase, PaaB subunit; paaC (ROP_25800): Phenylacetate-CoA oxygenase, PaaC subunit; paaD (ROP_25790): Phenylacetate-CoA oxygenase, PaaD subunit; paaE (ROP_25780): Probable phenylacetic acid degradation NADH oxidoreductase paaE (EC 1.-.-.-); paaK (ROP_25770): Phenylacetate-coenzyme A ligase (EC 6.2.1.30); paaQ (ROP_25760): Transcriptional regulator, AraC family.
- paaT. Sites: ACCAACCGAACGTACGGTTATA at -122 (score 5.7); CCTGACCGAACAATCGGTCGAG at -39 (score 5.4). Genes: paaT (ROP_17540): Predicted phylacetic acid transporter PaaT.
- paaZ-ethD-paaI. Sites: AATAACCGAATCTTCGGTCGGT at -127 (score 5.7); ACCGACCGAACGTACGGTGAAA at -32 (score 5.4). Genes: paaZ (ROP_25870): Aldehyde dehydrogenase (EC 1.2.1.3), PaaZ; ethD (ROP_25880): Possible ethyl tert-butyl ether degradation protein EthD; paaI (ROP_25890): Phenylacetic acid degradation protein PaaI, thioesterase.
- paaR. Site: CTGAACCGAACCTTCGGTCGGC at -80 (score 4.8). Genes: paaR (ROP_23860): Transcriptional regulator of phenylacetic acid degradation, TetR family.
